2-(1'-methyl-2'-pyrrolidinyl)-7-hydroxy-1,4-benzodioxane
Rattus norvegicus, Comparative Toxicogenomics Database, MeSH C569671

Interactions in context:
- 2-(1'-methyl-2'-pyrrolidinyl)-7-hydroxy-1,4-benzodioxane inhibits the reaction [epibatidine binds to [CHRNA4 protein binds to CHRNB2 protein]] (PMID 21942635)
